RHEA:87543: 2-methylpropanoate + ATP + CoA = 2-methylpropanoyl-CoA + ADP + phosphate

Left side:
- 2-methylpropanoate [isobutyrate]: CHEBI:48944; formula C4H7O2, charge -1; SMILES CC(C)C(=O)[O-]
- ATP [ATP(4−)]: CHEBI:30616; formula C10H12N5O13P3, charge -4; SMILES Nc1ncnc2c1ncn2[C@@H]1O[C@H](COP(=O)([O-])OP(=O)([O-])OP(=O)([O-])[O-])[C@@H](O)[C@H]1O
- CoA [coenzyme A(4−)]: CHEBI:57287; formula C21H32N7O16P3S, charge -4; SMILES CC(C)(COP(=O)([O-])OP(=O)([O-])OC[C@H]1O[C@@H](n2cnc3c(N)ncnc32)[C@H](O)[C@@H]1OP(=O)([O-])[O-])[C@@H](O)C(=O)NCCC(=O)NCCS
Right side:
- 2-methylpropanoyl-CoA [isobutyryl-CoA(4−)]: CHEBI:57338; formula C25H38N7O17P3S, charge -4; SMILES CC(C)C(=O)SCCNC(=O)CCNC(=O)[C@H](O)C(C)(C)COP(=O)([O-])OP(=O)([O-])OC[C@H]1O[C@@H](n2cnc3c(N)ncnc32)[C@H](O)[C@@H]1OP(=O)([O-])[O-]
- ADP [ADP(3−)]: CHEBI:456216; formula C10H12N5O10P2, charge -3; SMILES Nc1ncnc2c1ncn2[C@@H]1O[C@H](COP(=O)([O-])OP(=O)([O-])[O-])[C@@H](O)[C@H]1O
- phosphate [hydrogenphosphate]: CHEBI:43474; formula HO4P, charge -2; SMILES O=P([O-])([O-])O
Status: approved, chemically balanced.

Enzymes curated in Swiss-Prot (8 proteins, 3 organisms):
- Archaeoglobus fulgidus (strain ATCC 49558 / DSM 4304 / JCM 9628 / NBRC 100126 / VC-16): AF_1211, Acyl-CoA synthetase [ADP-forming] I (O29057; experimental; PMID:11790732)
- Pyrococcus furiosus (strain ATCC 43587 / DSM 3638 / JCM 8422 / Vc1): acdBI, Acyl-CoA synthetase [ADP-forming] I subunit beta (E7FHP1; experimental; PMID:8830684, PMID:9119024); acdAI, Acyl-CoA synthetase [ADP-forming] I subunit alpha (E7FI45; experimental; PMID:8830684, PMID:9119024); acdBII, Acyl-CoA synthetase [ADP-forming] II subunit beta (Q8TZY8; experimental; PMID:8830684); acdAII, Acyl-CoA synthetase [ADP-forming] II subunit alpha (Q8U3D6; experimental; PMID:8830684)
- Thermococcus kodakarensis (strain ATCC BAA-918 / JCM 12380 / KOD1) (Pyrococcus kodakaraensis (strain KOD1)): TK0139, Acyl-CoA synthetase [ADP-forming] II subunit alpha (Q5JFH7; experimental; PMID:17640871); TK0944, Acyl-CoA synthetase [ADP-forming] III subunit alpha (Q5JIA8; experimental; PMID:24163338); TK0943, Acyl-CoA synthetase [ADP-forming] subunit beta (Q5JIA9; experimental; PMID:17640871, PMID:24163338)

Literature: PMID:24163338, PMID:8830684, PMID:9119024
